Curated chemical-gene interactions, Comparative Toxicogenomics Database
Organism: Homo sapiens

Interactions in context:
- [the compound co-treated with Cisplatin] results in increased expression of AKR1C1 mRNA (PMID 29471006)
- the compound inhibits the reaction [Cisplatin results in decreased phosphorylation of AKT1 protein] (PMID 29471006)
- the compound inhibits the reaction [Cisplatin results in increased expression of BAX protein] (PMID 29471006)
- the compound inhibits the reaction [Cisplatin results in decreased expression of BCL2 protein] (PMID 29471006)
- the compound inhibits the reaction [Cisplatin results in increased cleavage of CASP3 protein] (PMID 29471006)
- the compound inhibits the reaction [Cisplatin results in increased cleavage of CASP9 protein] (PMID 29471006)
- the compound inhibits the reaction [Cisplatin results in decreased expression of GCLC mRNA] (PMID 29471006)
- the compound promotes the reaction [Cisplatin results in increased expression of GCLM mRNA] (PMID 29471006)
- the compound inhibits the reaction [Cisplatin results in increased phosphorylation of MAPK1 protein] (PMID 29471006)
- the compound inhibits the reaction [Cisplatin results in increased phosphorylation of MAPK3 protein] (PMID 29471006)
- the compound promotes the reaction [Cisplatin affects the localization of NFE2L2 protein] (PMID 29471006)
- the compound inhibits the reaction [Cisplatin results in increased phosphorylation of NFKBIA protein] (PMID 29471006)
- the compound inhibits the reaction [Cisplatin results in increased expression of NOS2 protein] (PMID 29471006)
- the compound promotes the reaction [Cisplatin results in increased expression of NQO1 mRNA] (PMID 29471006)
- the compound inhibits the reaction [Cisplatin results in increased cleavage of PARP1 protein] (PMID 29471006)
- the compound inhibits the reaction [Cisplatin results in increased expression of PTGS2 protein] (PMID 29471006)
- the compound inhibits the reaction [Cisplatin results in increased phosphorylation of RELA protein] (PMID 29471006)
- the compound promotes the reaction [Cisplatin results in increased expression of TNF mRNA] (PMID 29471006)
- the compound inhibits the reaction [Cisplatin results in increased expression of TP53 protein] (PMID 29471006)

Effects on cell and tissue processes:
- the compound inhibits the reaction [Cisplatin results in increased apoptotic process], in HEK293 Cells (PMID 29471006)
- the compound inhibits the reaction [Cisplatin results in decreased ATP biosynthetic process], in HEK293 Cells (PMID 29471006)
- the compound inhibits the reaction [Cisplatin results in decreased cell growth], in HEK293 Cells (PMID 29471006)
- the compound inhibits the reaction [Cisplatin results in increased reactive oxygen species biosynthetic process], in HEK293 Cells (PMID 29471006)
- the compound inhibits the reaction [Cisplatin results in decreased release of cytochrome c from mitochondria], in HEK293 Cells (PMID 29471006)
- the compound inhibits the reaction [Cisplatin results in decreased succinate dehydrogenase activity], in HEK293 Cells (PMID 29471006)

Compound: astilbin (MeSH C099069)
